Target: PRPF8
Organism: Homo sapiens
Identifier: Q6P2Q9
Protein name: Pre-mRNA-processing-splicing factor 8

Regulation collected from pathway and interaction resources:
1. ATM (Serine-protein kinase ATM) acts on PRPF8 [SPIKE; PMID 17525332]
2. Signalling regulators without a cited paper, each activates PRPF8: STK17A [Wang]
3. Binding partners, no direction known: BCAS2 [HINT, IntAct, Lit-BM-17; PMID 33961781, 22365833]; CD2BP2 [HINT, IntAct, SPIKE; PMID 17353931, 33961781, 35271311, 38467876, 38467877, 17145710]; ECD [HINT, IntAct; PMID 26711270, 33961781, 35271311]; EFTUD2 [HINT, IntAct, Lit-BM-17, SPIKE; PMID 16723661, 17317632, 26912367, 28076346, 28502770, 28781166, 29301961, 29360106, 29361316, 30315277, 30705154, 30728453, 30975767, 33007253, 33243851, 33509932, 33961781, 35271311, 35705093, 36867703, 37165190, 38467876, 38467877, 38658629, 38778104, 9774689, 25263594, 17145710]; PRPF19 [HINT, IntAct, Lit-BM-17; PMID 33961781, 22365833]; PRPF3 [BioGRID, HINT; PMID 34144037, 20595234, 28781166, 30315277, 30975767, 35271311, 38658629, 38778104]; PRPF6 [HINT, IntAct, Lit-BM-17; PMID 10788320, 16723661, 26912367, 28781166, 30315277, 30975767, 35271311, 38467876, 38467877, 38658629, 38778104, 27173435]; PRPF8 [HINT, Lit-BM-17; PMID 16723661, 17317632, 18836455, 20713060, 23686287]; SERPINB2 [HPRD, Lit-BM-17; PMID 15346200]; SF3A2 [HINT, SPIKE; PMID 29361316, 35271311, 37165190, 17332742]; SF3B2 [HINT, Lit-BM-17; PMID 38658629, 22365833]; SLU7 [HINT, Lit-BM-17; PMID 28502770, 30705154, 30728453, 35705093, 36867703, 22365833]; SNRNP200 [BioGRID, DIP, HINT, IntAct, Lit-BM-17, SPIKE; PMID 23704370, 31914407, 16723661, 17317632, 26912367, 28502770, 28781166, 29301961, 29360106, 29361316, 30315277, 30705154, 30728453, 30975767, 33007253, 33243851, 33509932, 34048711, 35188580, 35271311, 35705093, 36867703, 36974964, 37165190, 38467876, 38467877, 38658629, 38778104, 9774689, 17145710]; SNRNP40 [HINT, IntAct, Lit-BM-17, SPIKE; PMID 16723661, 17353931, 26912367, 28076346, 28502770, 29301961, 29360106, 29361316, 30705154, 30728453, 30975767, 33007253, 33509932, 33961781, 35271311, 35705093, 36867703, 38467876, 38658629, 9774689, 26186194, 17145710]; SNRPB [HINT, SPIKE; PMID 29301961, 33961781, 35271311, 17353931]; TOP1 [HINT, SPIKE; PMID 15848144, 35271311, 17145710]

Intercellular roles and location: intracellular